CEP135: pathway-derived functional interactions
Reactome functional interaction network. Organism: Homo sapiens.

CEP135 acts on [catalysis] RAB8A.
CEP135 is acted on by [activation] SEPTIN2.
CEP135 is acted on by [catalysis, same complex, shared input] PLK1.
CEP135 is functionally linked, without direction, to [same complex, shared input] AHI1, AJUBA, B9D1, B9D2, BORA, C2CD3, CC2D2A, CEP164, CEP83, CEP89, FBF1, HMMR, MARK4, MKS1, MZT1, MZT2A, MZT2B, NEDD1, NME7, NPHP1, NPHP4, NUMA1, RAB11A, RAB3IP, RPGRIP1L, SCLT1, TCTN1, TCTN2, TCTN3, TMEM216, TMEM67, TPX2, TTBK2, TUBG1, TUBG2, TUBGCP2, TUBGCP3, TUBGCP4, TUBGCP5, TUBGCP6.
CEP135 is functionally linked, without direction, to [same complex] ACTR1A, AKAP9, ALMS1, AURKA, CCP110, CDK1, CDK5RAP2, CEP131, CEP152, CEP162, CEP192, CEP250, CEP290, CEP41, CEP43, CEP57, CEP63, CEP70, CEP72, CEP76, CEP78, CEP97, CETN2, CKAP5, CLASP1, CNTRL, CPAP, CSNK1D, CSNK1E, DCTN1, DCTN2, DCTN3, DYNC1H1, DYNC1I2, DYNLL1, HAUS1, HAUS2, HAUS3, HAUS4, HAUS5, HAUS6, HAUS7, HAUS8, HSP90AA1, IQCB1, KIF24, MAPRE1, NDE1, NEK2, NINL, ODF2, OFD1, PAFAH1B1, PCM1, PCNT, PLK4, PPP2R1A, PRKACA, PRKAR2B, SDCCAG8, SFI1, SSNA1, TUBA1A, TUBA4A, TUBB, TUBB4A, TUBB4B, YWHAE, YWHAG.